Gsk3a: innate immunity interactions
Curated in InnateDB. Organism: Mus musculus.

Gsk3a interacts with Stat3 (physical association). coimmunoprecipitation, macrophage, ascites, PMID 19258035
Ifngr1 interacts with Gsk3a (physical association). coimmunoprecipitation, macrophage, ascites, PMID 19258035